Text mining of the figure suggests these Homo sapiens genes: DAO, FABP2, KEAP1

Caption: Proposed signaling mechanisms mediated by Lipoxin A4 in preventing intestinal epithelium cells from intestine ischemia reperfusion (IIR) injury. Lipoxin A4 promotes Keap1 dissociation from Nrf2 and leads to Nrf2 translocation from cytoplasm to nucleus, resulting in enhancing downstream HO-1 gene expression without binding to the Lipoxin A4 receptor (ALXR). Antioxidant enzyme HO-1 could possibly reduce cytochrome C release from mitochondria and decrease lipid peroxidative product 15-F2t-Isoprostane and elevate cell antioxidant ability evidenced by increase of superoxide dismutase (SOD) and finally decrease cells apoptosis. In addition, Lipoxin A4 binding to ALXR could also reduce damage of diamine oxidase (DAO) products, D-lactic acid (DLA), and intestinal-type fatty acid-binding protein (FABP2) release with other mechanisms.
Paper: Lipoxin A4 Preconditioning Attenuates Intestinal Ischemia Reperfusion Injury through Keap1/Nrf2 Pathway in a Lipoxin A4 Receptor Independent Manner. Xue Han, et al. Oxid Med Cell Longev. 2016;2016:9303606. PMC4914733, F7
Pathway figure: Proposed signaling mechanisms mediated by Lipoxin A4 in preventing intestinal epithelium cells from intestine ischemia reperfusion (IIR) injury
